Organism: Pseudomonas aeruginosa (strain ATCC 15692 / DSM 22644 / CIP 104116 / JCM 14847 / LMG 12228 / 1C / PRS 101 / PAO1)

Sub-pathway: CO(2) and NH(3) from urea (urease route)
Step 1 of 1: Urease subunit gamma, gene ureA (PA4865), UniProt Q9HUU8, EC 3.5.1.5
  urea + 2 H2O + H(+) = hydrogencarbonate + 2 NH4(+) [RHEA:20557]
  Location: Cytoplasm
  Evidence for the pathway: by sequence model
Step 1 of 1: Urease subunit beta, gene ureB (PA4867), UniProt Q9HUU6, EC 3.5.1.5
  urea + 2 H2O + H(+) = hydrogencarbonate + 2 NH4(+) [RHEA:20557]
  Location: Cytoplasm
  Evidence for the pathway: by sequence model
Step 1 of 1: Urease subunit alpha, gene ureC (PA4868), UniProt Q9HUU5, EC 3.5.1.5
  urea + 2 H2O + H(+) = hydrogencarbonate + 2 NH4(+) [RHEA:20557]
  Cofactors: Ni cation
  Location: Cytoplasm
  Evidence for the pathway: by sequence model

Pathway: urea degradation (nitrogen metabolism) in Pseudomonas aeruginosa (strain ATCC 15692 / DSM 22644 / CIP 104116 / JCM 14847 / LMG 12228 / 1C / PRS 101 / PAO1).
